Relations of Homo sapiens MIR181A2 in Comparative Toxicogenomics Database, through Pathway Commons
This database curates links between chemicals and genes. Its gene-to-gene pairs are inferred by rule, often only because both genes are linked to the same chemical, so the cited papers may not show a direct effect.

MIR181A2 has its expression controlled by CYP2A13 [PMID 26084420]; TP73.
MIR181A2 is affected by Lactic Acid [PMID 30851411]; Resveratrol [PMID 20637737]; aflatoxin B1 [PMID 26084420]; all-trans-retinoic acid [PMID 18941112]; hydrogen peroxide [PMID 26339600]; sirolimus [PMID 21245298]; sodium arsenite [PMID 27054085, 34032870].